Pathway figure: Peptidoglycan synthesis as antibiotic target
Paper: A How-To Guide for Mode of Action Analysis of Antimicrobial Peptides. Ann-Britt Schäfer, et al. Front Cell Infect Microbiol. 2020;10:540898. PMC7604286, F1

Caption: Peptidoglycan synthesis as antibiotic target. (A) Overview of peptidoglycan synthesis in S. aureus and antibiotics targeting this pathway (modified from Schneider and Sahl, ). Peptidoglycan synthesis is a common target of peptide antibiotics. With the exception of tunicamycin and fosfomycin, all antibiotics in this figure are peptide-based. (B) Acetic acid/methanol fixation of B. subtilis. Inhibition of cell wall synthesis leads to extrusion of the protoplast through breaches in the peptidoglycan layer.
